Organism: Histophilus somni (strain 2336) (Haemophilus somnus)

Sub-pathway: D-fructose 6-phosphate from N-acetylneuraminate
Step 1 of 5: N-acetylneuraminate lyase, gene nanA (HSM_1106), UniProt B0UTI7, EC 4.1.3.3
  aceneuramate = aldehydo-N-acetyl-D-mannosamine + pyruvate [RHEA:23296]
  Location: Cytoplasm
  Evidence for the pathway: by sequence model
Step 5 of 5: Glucosamine-6-phosphate deaminase, gene nagB (HSM_1505), UniProt B0UUN2, EC 3.5.99.6
  alpha-D-glucosamine 6-phosphate + H2O = beta-D-fructose 6-phosphate + NH4(+) [RHEA:12172]
  Regulation: Allosterically activated by N-acetylglucosamine 6-phosphate (GlcNAc6P).
  Function: Catalyzes the reversible isomerization-deamination of glucosamine 6-phosphate (GlcN6P) to form fructose 6-phosphate (Fru6P) and ammonium ion.
  Evidence for the pathway: by sequence model

Pathway: N-acetylneuraminate degradation (amino-sugar metabolism) in Histophilus somni (strain 2336) (Haemophilus somnus).
